Metabolic Survival Adaptations of Plasmodium falciparum Exposed to Sublethal Doses of Fosmidomycin
Metabolic Survival Adaptations of Plasmodium falciparum Exposed to Sublethal Doses of Fosmidomycin. Shivendra G. Tewari, et al. Antimicrob Agents Chemother. 2021 Apr;65(4):e02392-20. PMC8097461, F6

Metabolic alterations due to fosmidomycin (FOS) treatment predicted by genome-scale metabolic model simulations. FOS treatment causes an inhibition of isoprenoid synthesis, leading to a reduction in heme detoxification. The simulations suggest that the parasite enhances redox metabolism to counter increased oxidative stress, a consequence of reduced heme detoxification (). Specifically, the parasite increased the flow of metabolites through the pentose phosphate pathway (PPP), reducing metabolic fluxes involved in the synthesis of pyrimidine metabolites and acetyl-CoA. In addition, the parasite increased flux through polyamine metabolism to generate the purine nucleotides ATP and GTP. This increased flux also activated a eukaryotic initiation factor, eiF5A, via spermidine (sprm) and hypusine (). The simulations also predicted inhibition of the methyl-group cycle, reducing lipid synthesis under FOS treatment (). Abbreviations: akg, alpha-ketoglutarate; asp, aspartate; cit, citrate; dxp, deoxy-xylulose phosphate; ETC, electron transport chain; g3p, glyceraldehyde 3-phosphate; g6p, glucose 6-phosphate; hxan, hypoxanthine; ipp, isopentenyl diphosphate; mal, malate; mep, methylerythritol phosphate; mta, methylthioadenosine; mti, methylthioinosine; oaa, oxaloacetate; orn, ornithine; pep, phosphoenolpyruvate; ptrc, putrescine; pyr, pyruvate; ru5p, ribulose 5-phosphate; sam, S-adenosylmethionine; suc, succinate.

Automatic matches of the figure's words to Homo sapiens gene names (unchecked): FOS, KLHL27, EIF5A, CIT, MAL
